Reaction: H+ + NADPH + O2 + Magnesium protoporphyrin monomethyl ester <-> H2O + NADP+ + 13(1)-Hydroxy-magnesium-protoporphyrin IX 13-monomethyl ester (SABIO-RK)